Organism: Homo sapiens

Complexes listed under this subunit:
- [this subunit] x2 [PDB; PDB:5vg7, PDB:5vbi, PDB:6uiq, PDB:5epc, PDB:5jn5, PDB:5vin, PDB:6uo6, PDB:7s77]

Subunit: PGM1